MNXR95754: Aldehyde dehydrogenase (propanal, NADP)

Reaction: propanoate (MNXM1094052) + 2 H(+) (MNXM1) + NADPH (MNXM738702) = NADP(+) (MNXM5) + propanal (MNXM821) + H2O (WATER)
Mass and charge balanced.
EC numbers: 1.1.1.1 (alcohol dehydrogenase); 1.2.1.19 (aminobutyraldehyde dehydrogenase); 1.2.1.26 (2,5-dioxovalerate dehydrogenase); 1.2.1.3 (aldehyde dehydrogenase (NAD(+))); 1.2.1.4 (aldehyde dehydrogenase (NADP(+))); 1.2.1.5 (aldehyde dehydrogenase [NAD(P)(+)]); 1.5.1.6 (formyltetrahydrofolate dehydrogenase)

The same reaction in each source database:
- BiGG ALDD3y (Aldehyde dehydrogenase (propanal, NADP)): 2 H+ + Nicotinamide adenine dinucleotide phosphate - reduced + Propionate (n-C3:0) = H2O H2O + Nicotinamide adenine dinucleotide phosphate + Propanal
- Rhea 27918: propanal + NADP(+) + H2O = propanoate + NADPH + 2 H(+)
- SABIO-RK 6935: H2O + NADP+ + Propanal = H+ + NADPH + Propanoate
- ModelSEED rxn08110 (RXN-8946.c.metaexp.NADP_NADPH; aldehyde dehydrogenase (propanal, NADP)): H2O + NADP + Propanal = NADPH + 2 H+ + Propionate
